Pathway figure: Radiation Resistance: A Matter of Transcription Factors
Paper: Radiation Resistance: A Matter of Transcription Factors. Chiara Galeaz, et al. Front Oncol. 2021;11:662840. PMC8204019, F1
Automatic matches of the figure's words to Homo sapiens gene names (unchecked): STAT3, JAK2, STAT1, MUC1

Caption: Mechanisms of STAT3 activation in response to IR. Depending on the tumor type, STAT3 can be activated in different ways after IR exposure. (A) STAT3 phosphorylation through the activation of HER2 receptor in HER2-positive breast cancer; (B) role of IL-6 signaling in the activation of the JAK2/STAT3 pathway in pharyngeal cancer, HCC and prostate cancer; (C) involvement of MUC1 in HCC radioresistance; (D) formation of PAG1-Integrin β1 complexes to induce the activation of STAT3 in laryngeal cancer.
